# LONRF1
Organism: Homo sapiens
Identifier: Q17RB8
Protein name: LON peptidase N-terminal domain and RING finger protein 1

Regulation collected from pathway and interaction resources:
BIRC6+RPS27A complex activates LONRF1 [SIGNOR; PMID 34199813]
BIRC6+UBA52 complex activates LONRF1 [SIGNOR; PMID 34199813]
BIRC6+UBB complex activates LONRF1 [SIGNOR; PMID 34199813]
BIRC6+UBC complex activates LONRF1 [SIGNOR; PMID 34199813]
RPS27A+UBE2A complex activates LONRF1 [SIGNOR; PMID 34199813]
RPS27A+UBE2B complex activates LONRF1 [SIGNOR; PMID 34199813]
RPS27A+UBE2C complex activates LONRF1 [SIGNOR; PMID 34199813]
RPS27A+UBE2D1 complex activates LONRF1 [SIGNOR; PMID 34199813]
RPS27A+UBE2D2 complex activates LONRF1 [SIGNOR; PMID 34199813]
RPS27A+UBE2D3 complex activates LONRF1 [SIGNOR; PMID 34199813]
RPS27A+UBE2D4 complex activates LONRF1 [SIGNOR; PMID 34199813]
RPS27A+UBE2E1 complex activates LONRF1 [SIGNOR; PMID 34199813]
RPS27A+UBE2E2 complex activates LONRF1 [SIGNOR; PMID 34199813]
RPS27A+UBE2E3 complex activates LONRF1 [SIGNOR; PMID 34199813]
RPS27A+UBE2G1 complex activates LONRF1 [SIGNOR; PMID 34199813]
RPS27A+UBE2G2 complex activates LONRF1 [SIGNOR; PMID 34199813]
RPS27A+UBE2H complex activates LONRF1 [SIGNOR; PMID 34199813]
RPS27A+UBE2I complex activates LONRF1 [SIGNOR; PMID 34199813]
RPS27A+UBE2J1 complex activates LONRF1 [SIGNOR; PMID 34199813]
RPS27A+UBE2J2 complex activates LONRF1 [SIGNOR; PMID 34199813]
RPS27A+UBE2K complex activates LONRF1 [SIGNOR; PMID 34199813]
RPS27A+UBE2L3 complex activates LONRF1 [SIGNOR; PMID 34199813]
RPS27A+UBE2L5 complex activates LONRF1 [SIGNOR; PMID 34199813]
RPS27A+UBE2L6 complex activates LONRF1 [SIGNOR; PMID 34199813]
RPS27A+UBE2M complex activates LONRF1 [SIGNOR; PMID 34199813]
RPS27A+UBE2N complex activates LONRF1 [SIGNOR; PMID 34199813]
RPS27A+UBE2NL complex activates LONRF1 [SIGNOR; PMID 34199813]
RPS27A+UBE2Q1 complex activates LONRF1 [SIGNOR; PMID 34199813]
RPS27A+UBE2Q2 complex activates LONRF1 [SIGNOR; PMID 34199813]
RPS27A+UBE2R2 complex activates LONRF1 [SIGNOR; PMID 34199813]
RPS27A+UBE2S complex activates LONRF1 [SIGNOR; PMID 34199813]
RPS27A+UBE2T complex activates LONRF1 [SIGNOR; PMID 34199813]
RPS27A+UBE2U complex activates LONRF1 [SIGNOR; PMID 34199813]
RPS27A+UBE2V1 complex activates LONRF1 [SIGNOR; PMID 34199813]
RPS27A+UBE2V2 complex activates LONRF1 [SIGNOR; PMID 34199813]
RPS27A+UBE2W complex activates LONRF1 [SIGNOR; PMID 34199813]
RPS27A+UBE2Z complex activates LONRF1 [SIGNOR; PMID 34199813]
UBA52+UBE2A complex activates LONRF1 [SIGNOR; PMID 34199813]
UBA52+UBE2B complex activates LONRF1 [SIGNOR; PMID 34199813]
UBA52+UBE2C complex activates LONRF1 [SIGNOR; PMID 34199813]
UBA52+UBE2D1 complex activates LONRF1 [SIGNOR; PMID 34199813]
UBA52+UBE2D2 complex activates LONRF1 [SIGNOR; PMID 34199813]
UBA52+UBE2D3 complex activates LONRF1 [SIGNOR; PMID 34199813]
UBA52+UBE2D4 complex activates LONRF1 [SIGNOR; PMID 34199813]
UBA52+UBE2E1 complex activates LONRF1 [SIGNOR; PMID 34199813]
UBA52+UBE2E2 complex activates LONRF1 [SIGNOR; PMID 34199813]
UBA52+UBE2E3 complex activates LONRF1 [SIGNOR; PMID 34199813]
UBA52+UBE2G1 complex activates LONRF1 [SIGNOR; PMID 34199813]
UBA52+UBE2G2 complex activates LONRF1 [SIGNOR; PMID 34199813]
UBA52+UBE2H complex activates LONRF1 [SIGNOR; PMID 34199813]
UBA52+UBE2I complex activates LONRF1 [SIGNOR; PMID 34199813]
UBA52+UBE2J1 complex activates LONRF1 [SIGNOR; PMID 34199813]
UBA52+UBE2J2 complex activates LONRF1 [SIGNOR; PMID 34199813]
UBA52+UBE2K complex activates LONRF1 [SIGNOR; PMID 34199813]
UBA52+UBE2L3 complex activates LONRF1 [SIGNOR; PMID 34199813]
UBA52+UBE2L5 complex activates LONRF1 [SIGNOR; PMID 34199813]
UBA52+UBE2L6 complex activates LONRF1 [SIGNOR; PMID 34199813]
UBA52+UBE2M complex activates LONRF1 [SIGNOR; PMID 34199813]
UBA52+UBE2N complex activates LONRF1 [SIGNOR; PMID 34199813]
UBA52+UBE2NL complex activates LONRF1 [SIGNOR; PMID 34199813]
UBA52+UBE2Q1 complex activates LONRF1 [SIGNOR; PMID 34199813]
UBA52+UBE2Q2 complex activates LONRF1 [SIGNOR; PMID 34199813]
UBA52+UBE2R2 complex activates LONRF1 [SIGNOR; PMID 34199813]
UBA52+UBE2S complex activates LONRF1 [SIGNOR; PMID 34199813]
UBA52+UBE2T complex activates LONRF1 [SIGNOR; PMID 34199813]
UBA52+UBE2U complex activates LONRF1 [SIGNOR; PMID 34199813]
UBA52+UBE2V1 complex activates LONRF1 [SIGNOR; PMID 34199813]
UBA52+UBE2V2 complex activates LONRF1 [SIGNOR; PMID 34199813]
UBA52+UBE2W complex activates LONRF1 [SIGNOR; PMID 34199813]
UBA52+UBE2Z complex activates LONRF1 [SIGNOR; PMID 34199813]
UBB+UBE2A complex activates LONRF1 [SIGNOR; PMID 34199813]
UBB+UBE2B complex activates LONRF1 [SIGNOR; PMID 34199813]
UBB+UBE2C complex activates LONRF1 [SIGNOR; PMID 34199813]
UBB+UBE2D1 complex activates LONRF1 [SIGNOR; PMID 34199813]
UBB+UBE2D2 complex activates LONRF1 [SIGNOR; PMID 34199813]
UBB+UBE2D3 complex activates LONRF1 [SIGNOR; PMID 34199813]
UBB+UBE2D4 complex activates LONRF1 [SIGNOR; PMID 34199813]
UBB+UBE2E1 complex activates LONRF1 [SIGNOR; PMID 34199813]
UBB+UBE2E2 complex activates LONRF1 [SIGNOR; PMID 34199813]
UBB+UBE2E3 complex activates LONRF1 [SIGNOR; PMID 34199813]
UBB+UBE2G1 complex activates LONRF1 [SIGNOR; PMID 34199813]
UBB+UBE2G2 complex activates LONRF1 [SIGNOR; PMID 34199813]
UBB+UBE2H complex activates LONRF1 [SIGNOR; PMID 34199813]
UBB+UBE2I complex activates LONRF1 [SIGNOR; PMID 34199813]
UBB+UBE2J1 complex activates LONRF1 [SIGNOR; PMID 34199813]
UBB+UBE2J2 complex activates LONRF1 [SIGNOR; PMID 34199813]
UBB+UBE2K complex activates LONRF1 [SIGNOR; PMID 34199813]
UBB+UBE2L3 complex activates LONRF1 [SIGNOR; PMID 34199813]
UBB+UBE2L5 complex activates LONRF1 [SIGNOR; PMID 34199813]
UBB+UBE2L6 complex activates LONRF1 [SIGNOR; PMID 34199813]
UBB+UBE2M complex activates LONRF1 [SIGNOR; PMID 34199813]
UBB+UBE2N complex activates LONRF1 [SIGNOR; PMID 34199813]
UBB+UBE2NL complex activates LONRF1 [SIGNOR; PMID 34199813]
UBB+UBE2Q1 complex activates LONRF1 [SIGNOR; PMID 34199813]
UBB+UBE2Q2 complex activates LONRF1 [SIGNOR; PMID 34199813]
UBB+UBE2R2 complex activates LONRF1 [SIGNOR; PMID 34199813]
UBB+UBE2S complex activates LONRF1 [SIGNOR; PMID 34199813]
UBB+UBE2T complex activates LONRF1 [SIGNOR; PMID 34199813]
UBB+UBE2U complex activates LONRF1 [SIGNOR; PMID 34199813]
UBB+UBE2V1 complex activates LONRF1 [SIGNOR; PMID 34199813]
UBB+UBE2V2 complex activates LONRF1 [SIGNOR; PMID 34199813]
UBB+UBE2W complex activates LONRF1 [SIGNOR; PMID 34199813]
UBB+UBE2Z complex activates LONRF1 [SIGNOR; PMID 34199813]
UBC+UBE2A complex activates LONRF1 [SIGNOR; PMID 34199813]
UBC+UBE2B complex activates LONRF1 [SIGNOR; PMID 34199813]
UBC+UBE2C complex activates LONRF1 [SIGNOR; PMID 34199813]
UBC+UBE2D1 complex activates LONRF1 [SIGNOR; PMID 34199813]
UBC+UBE2D2 complex activates LONRF1 [SIGNOR; PMID 34199813]
UBC+UBE2D3 complex activates LONRF1 [SIGNOR; PMID 34199813]
UBC+UBE2D4 complex activates LONRF1 [SIGNOR; PMID 34199813]
UBC+UBE2E1 complex activates LONRF1 [SIGNOR; PMID 34199813]
UBC+UBE2E2 complex activates LONRF1 [SIGNOR; PMID 34199813]
UBC+UBE2E3 complex activates LONRF1 [SIGNOR; PMID 34199813]
UBC+UBE2G1 complex activates LONRF1 [SIGNOR; PMID 34199813]
UBC+UBE2G2 complex activates LONRF1 [SIGNOR; PMID 34199813]
UBC+UBE2H complex activates LONRF1 [SIGNOR; PMID 34199813]
UBC+UBE2I complex activates LONRF1 [SIGNOR; PMID 34199813]
UBC+UBE2J1 complex activates LONRF1 [SIGNOR; PMID 34199813]
UBC+UBE2J2 complex activates LONRF1 [SIGNOR; PMID 34199813]
UBC+UBE2K complex activates LONRF1 [SIGNOR; PMID 34199813]
UBC+UBE2L3 complex activates LONRF1 [SIGNOR; PMID 34199813]
UBC+UBE2L5 complex activates LONRF1 [SIGNOR; PMID 34199813]
UBC+UBE2L6 complex activates LONRF1 [SIGNOR; PMID 34199813]
UBC+UBE2M complex activates LONRF1 [SIGNOR; PMID 34199813]
UBC+UBE2N complex activates LONRF1 [SIGNOR; PMID 34199813]
UBC+UBE2NL complex activates LONRF1 [SIGNOR; PMID 34199813]
UBC+UBE2Q1 complex activates LONRF1 [SIGNOR; PMID 34199813]
UBC+UBE2Q2 complex activates LONRF1 [SIGNOR; PMID 34199813]
UBC+UBE2R2 complex activates LONRF1 [SIGNOR; PMID 34199813]
UBC+UBE2S complex activates LONRF1 [SIGNOR; PMID 34199813]
UBC+UBE2T complex activates LONRF1 [SIGNOR; PMID 34199813]
UBC+UBE2U complex activates LONRF1 [SIGNOR; PMID 34199813]
UBC+UBE2V1 complex activates LONRF1 [SIGNOR; PMID 34199813]
UBC+UBE2V2 complex activates LONRF1 [SIGNOR; PMID 34199813]
UBC+UBE2W complex activates LONRF1 [SIGNOR; PMID 34199813]
UBC+UBE2Z complex activates LONRF1 [SIGNOR; PMID 34199813]
AR (Androgen receptor) regulates transcription of LONRF1 [HTRIdb; PMID 20610535]
Binding partners, no direction known: ALAS1 [InnateDB, IntAct; PMID 25416956, 32296183]; BYSL [InnateDB, IntAct; PMID 25416956, 32296183]; UBE2L6 [IntAct, SPIKE; PMID 19549727, 25416956, 32296183]; XIAP [InnateDB, IntAct; PMID 25416956, 31515488, 32296183]

Intercellular roles and location: intracellular